Kinetic measurements of one enzymatic reaction
Rattus norvegicus: With NADH or NADPH as one donor, and incorporation of one atom of oxygen (EC 1.14.13), Cyp2e1 (P05182). Source: Expression of constitutive and inducible cytochrome P450 2E1 in rat brain (PMID 16652227).
  - forward direction; tissue brain; rate law Michaelis-Menten; pH 7.4, 37 °C; Km(N-Nitrosodimethylamine) 0.00769 ± 0.00034 M, concentration(unknown compound) 0.2 mg/ml, concentration(NADPH) 0.001 M, concentration(N-Nitrosodimethylamine) 0 to 0.004 M, Vmax 6.933e-08 ± 3.5e-09 mol s^-1 g^-1
  - forward direction; tissue brain; rate law Michaelis-Menten; pH 7.4, 37 °C; Km(N-Nitrosodimethylamine) 0.00504 ± 0.00022 M, concentration(unknown compound) 0.2 mg/ml, concentration(NADPH) 0.001 M, concentration(N-Nitrosodimethylamine) 0 to 0.004 M, Vmax 1.192e-07 ± 7.667e-09 mol s^-1 g^-1

Reaction: NADPH + O2 + N-Nitrosodimethylamine <-> H2O + NADP+ + Formaldehyde + N-Nitrosomethylamine (SABIO-RK)